Schemas depicting EBNA1-driven appropriation of MUC1-C for promoting EBV latency and effects of associated chronic inflammation on MUC1-C activation and EBVaGC progression
MUC1-C auto-regulatory complex with EBNA1 is responsible for latent Epstein-Barr virus-associated gastric cancer progression. Hiroki Ozawa, et al. Oncogene. 2025 Aug 5;44(38). PMC12436189, F8

A. EBNA1 forms a complex with MUC1-C that contributes to maintaining EBNA1 levels. In turn, EBNA1 has the capacity to fine-tune an EBNA1/MUC1-C auto-inductive pathway by regulating MUC1-C expression. EBNA1 thereby co-opts MUC1-C to drive different mechanisms that contribute to EBV latency. As one mechanism, EBNA1 exploits MUC1-C for induction of DNMT expression and global levels of DNA methylation and the repression of cellular TSGs. As a second mechanism, EBNA1 adopts MUC1-C for regulating expression of p21 and survivin in integrating proliferation and survival that are necessary for EBV latency. Of importance in addressing the impact of MUC1-C/EBNA1 interactions on gene expression, we found that targeting EBNA1 has no significant effect on (i) DNMT1, DNMT3a and DNMT3b, (ii) BIRC5/survivin, (iii) CDKN1A, and (iv) MYC transcripts, but regulates their protein levels, indicating mechanisms independent of EBNA1 transcriptional activities. These results and the demonstration that MUC1-C is necessary for the regulation of DNMT, survivin, p21 and MYC further indicate that EBNA1 is exploiting MUC1-C for their expression in promoting EBV latency and suppressing the lytic phase. B. Co-opting of MUC1-C to promote EBV latency has a potentially adverse outcome in driving cancer progression. Along these lines, prolonged activation of MUC1-C in response to chronic inflammation promotes the CSC state as evidenced by induction of stemness-associated genes and self-renewal capacity. Targeting MUC1-C blocked induction of these stemness genes and inhibited self-renewal capacity, indicating that MUC1-C is necessary for the EBVaGC CSC state. By contrast, targeting EBNA1 increased (i) SOX2, KLF4 and NOTCH expression, and (ii) self-renewal capacity, indicating that EBNA1 suppresses the CSC state. These findings support a model in which EBNA co-opts MUC1-C to promote EBV latency and in turn cancer progression is dictated by a MUC1-C-dependent, EBNA1-independent pathway

Possible Homo sapiens genes, matched automatically to the figure's text: MYC, E2F1, UBE2L3, CDKN1A, TCEAL1, NSG1, H3P16, NOTCH1, NOTCH2, NOTCH3, NOTCH4
